Paraoxon
Gallus gallus, Comparative Toxicogenomics Database, MeSH D010261

Paraoxon results in decreased activity of protein:
- ACHE (PMID 20888407)
- BCHE (PMID 26838044)

Interactions in context:
- Fullerenes analog inhibits the reaction [Paraoxon results in decreased activity of ACHE protein] (PMID 20888407)
